Taurine
Organism: Mus musculus

Receptors in cell-cell communication lists:
Glra1 (Glycine receptor subunit alpha-1): listed by MEBOCOST; metabolite receptor
Glra2 (Glycine receptor subunit alpha-2): listed by MEBOCOST; metabolite receptor
Glra3 (Glycine receptor subunit alpha-3): listed by MEBOCOST; metabolite receptor
Glrb (Glycine receptor subunit beta): listed by MEBOCOST; metabolite receptor